Thymol (JP18/NF)
KEGG drug D01039

Properties
- Formula: C10H14O
- Exact mass: 150.1045
- Mol weight: 150.22

Efficacy
- Anthelmintic, Pharmaceutic aid (stabilizer)

Classification
- Therapeutic category of drugs in Japan > 7  Agents not mainly for therapeutic purpose > 73  Public health agents > 731  Antiseptics > 7319  Others
- Risk category of Japanese OTC drugs > Third-class OTC drugs > Inorganic and organic chemicals > Thymol
- Drugs listed in the Japanese Pharmacopoeia > Chemicals

Comment
- Same as: C09908
- Therapeutic category: 7319
- Product: D01039<JP>

Cross-references
- CAS: 89-83-8
- PubChem: 7848102
- ChEBI: 27607
- PDB-CCD: IPB[PDBj]
- LigandBox: D01039
- NIKKAJI: J10.606B
